Pathway figure: Variety of Nucleic Acid Species Are Sensed by cGAS, Implications for Its Diverse Functions
Paper: A Variety of Nucleic Acid Species Are Sensed by cGAS, Implications for Its Diverse Functions. Dawei Wang, et al. Front Immunol. 2022;13:826880. PMC8854490, F3

Caption: TDP-43 induces mtDNA leakage in ALS neuronal cells. A large amount of TDP-43 protein is present in the neuronal cells of patients with ALS, which causes mtDNA release into the cytoplasm through the mPTP pathway. mtDNA leakage in turn activates the cGAS-STING signaling pathway and induces the production of inflammatory factors.
